MNXR105422: Postulated transport reaction

Reaction: N-[(R)-pantothenoyl]-L-cysteine [side 1] = N-[(R)-pantothenoyl]-L-cysteine [side 2]
Mass and charge balanced. Transport between compartments.
Compounds:
- N-[(R)-pantothenoyl]-L-cysteine (MNXM3059; chebi:58480), C12H21N2O6S, charge -1, SMILES CC(C)(CO)[C@@H](O)C(=O)NCCC(=O)N[C@@H](CS)C(=O)[O-]

The same reaction in each source database:
- BiGG r1010 (Postulated transport reaction): N-[(R)-pantothenoyl]-L-cysteinate [mitochondrion] = N-[(R)-pantothenoyl]-L-cysteinate [cytosol]
- VMH r1010: N-[(R)-pantothenoyl]-L-cysteinate [cytosol] => N-[(R)-pantothenoyl]-L-cysteinate [mitochondrion]
